MNXR205414: reaction in the MetaNetX namespace

Reaction: (S)-carnitine (MNXM1105736) + Heneicosanoyl Coenzyme A (MNXM744581) = CoA (MNXM727276) + Heneicosanoylcarnitine (MNXM744580)
Mass and charge balanced.

The same reaction in each source database:
- VMH HMR_2699: Coenzyme A + Heneicosanoylcarnitine => L-Carnitine + Heneicosanoyl Coenzyme A
- VMH HMR_2701: Coenzyme A + Heneicosanoylcarnitine => L-Carnitine + Heneicosanoyl Coenzyme A
- VMH HMR_2850: Coenzyme A + Heneicosanoylcarnitine => L-Carnitine + Heneicosanoyl Coenzyme A
